DPYSL3 (Homo sapiens): relations recorded in Comparative Toxicogenomics Database
This database curates links between chemicals and genes. Its gene-to-gene pairs are inferred by rule, often only because both genes are linked to the same chemical, so the cited papers may not show a direct effect.

DPYSL3 has its expression controlled by INS [PMID 28628672]; NOG [PMID 27188386]; TGFB1 [PMID 30165855].
DPYSL3 has its state changed by OGA.
DPYSL3 is affected by 17beta-estradiol [PMID 30165855]; 2,2',4,4'-Tetrabromodiphenyl ether [PMID 31675489]; 2,4-dibromophenyl 2,4,6-tribromophenyl ether [PMID 31675489]; 2-methylcholine [PMID 21179406]; 3-isobutyl-1-methyl-7H-xanthine [PMID 28628672]; 4,4'-sulfonyldiphenol [PMID 31945527]; 5-fluorouracil [PMID 15205334]; Arsenic Trioxide [PMID 25419056]; Bisphenol B [PMID 34186270]; CGP 52608 [PMID 28238834]; Copper [PMID 20971185]; Cuprizon [PMID 34122009]; FR900359 [PMID 37730182]; N(alpha)-methyl-L-tryptophan [PMID 31054353]; Salinomycin [PMID 19682730]; Vitamin E [PMID 19244175]; adefovir pivoxil [PMID 25596134]; aflatoxin B1 [PMID 27153756, 30157460]; aflatoxin M1 [PMID 30928695]; all-trans-retinoic acid [PMID 21934132, 23724009]; arsenite(3-) [PMID 23974009]; benzatropine [PMID 34122009]; benzo[a]pyrene [PMID 20064835, 24464499, 27901495, 30157460, 32234424, 32417428]; benzo[e]pyrene [PMID 30157460]; birabresib [PMID 35486664].
DPYSL3 is affected by bisphenol A [PMID 23146750, 26063408, 30816183, 32528016, 34186270, 34947998 and 1 more]; boron molecular entity [PMID 30684454]; cadmium dichloride [PMID 25596134]; chloroacetaldehyde [PMID 25596134]; cidofovir anhydrous [PMID 25596134]; cisplatin [PMID 25596134]; clodronic acid [PMID 25596134]; clozapine [PMID 34122009]; cobalt dichloride [PMID 19320972]; cyclosporin A [PMID 19770486, 20106945]; cylindrospermopsin [PMID 24921660]; dexamethasone [PMID 22733784, 25047013, 28628672]; dioxygen [PMID 25596134]; dorsomorphin [PMID 27188386]; doxorubicin [PMID 15205334, 29803840]; enzyme inhibitor [PMID 23301498]; fulvestrant [PMID 31601247]; hydrogen peroxide [PMID 18951874, 20044591]; indometacin [PMID 28628672]; ivermectin [PMID 32959892]; methapyrilene [PMID 30157460]; methotrexate [PMID 24449571]; methylmercury chloride [PMID 28001369, 37210002]; nickel atom [PMID 24768652, 25583101]; paracetamol [PMID 29067470].
DPYSL3 is affected by phenylmercury acetate [PMID 26272509, 27188386]; rotenone [PMID 28374803, 37210002]; sodium arsenite [PMID 28589171]; sunitinib [PMID 31533062]; tert-butyl hydroperoxide [PMID 15336504]; thapsigargin [PMID 22378314]; trichostatin A [PMID 24935251, 26272509]; tunicamycin [PMID 22378314]; urethane [PMID 28818685]; valproic acid [PMID 23179753, 24383497, 24935251, 26272509, 27188386, 28001369 and 2 more].
DPYSL3 is in a complex with RORA.